Other amino acid metabolism in Lacticaseibacillus casei
Subsystem of Koduru2022 - Lactobacillus casei subsp. casei ATCC 393 (BioModels MODEL2210190001), a genome-scale metabolic model of Lacticaseibacillus casei. It holds 6 reactions and 5 genes.

1. alanine racemase, EC 5.1.1.1
   L-Alanine <-> D-Alanine  (cytoplasm)
   Genes: COBRAProtein94 [LBCZ_RS12085]

2. D alanine D alanine ligase reversible, EC 6.3.2.4
   2 D-Alanine + ATP <-> ADP + D Alanyl D alanine + H+ + Phosphate  (cytoplasm)
   Genes: COBRAProtein93 [LBCZ_RS00420]

3. D-alanine-D-lactate ligase (reversible), EC 6.1.2.1
   D-Alanine + ATP + D-Lactate <-> ADP + D-Alanyl-D-lactate + Phosphate  (cytoplasm)
   Genes: COBRAProtein93 [LBCZ_RS00420]

4. glutamate racemase, EC 5.1.1.3
   D-Glutamate <-> L-Glutamate  (cytoplasm)
   Genes: COBRAProtein311 [LBCZ_RS02945]

5. UDP-N-acetylmuramoyl-L-alanine synthetase, EC 6.3.2.8
   L-Alanine + ATP + UDP-N-acetylmuramate -> ADP + H+ + Phosphate + UDP-N-acetylmuramoyl-L-alanine  (cytoplasm)
   Genes: COBRAProtein555 [LBCZ_RS08220]

6. UDP-N-acetylmuramoyl-L-alanyl-D-glutamate synthetase, EC 6.3.2.9
   ATP + D-Glutamate + UDP-N-acetylmuramoyl-L-alanine -> ADP + H+ + Phosphate + UDP-N-acetylmuramoyl-L-alanyl-D-glutamate  (cytoplasm)
   Genes: COBRAProtein554 [LBCZ_RS05910]